Ahr (aryl-hydrocarbon receptor)
Mus musculus, TRRUST v2

Content: regulatory links found by sentence-based text mining and checked by hand

Activated targets (9):
- Pla2g4a (phospholipase A2, group IVA (cytosolic, calcium-dependent)): PMID 19716514
- Gsta1 (glutathione S-transferase, alpha 1 (Ya)): PMID 19474220
- Cyp19a1 (cytochrome P450, family 19, subfamily a, polypeptide 1): PMID 16260617
- Ugt1a6a (UDP glucuronosyltransferase 1 family, polypeptide A6A): PMID 19474220
- Cyp1a1 (cytochrome P450, family 1, subfamily a, polypeptide 1): PMID 1317062, 15313166, 19474220, 11248424, 19470599, 24639079
- Snai2 (snail family zinc finger 2): PMID 16952353
- Nqo1 (NAD(P)H dehydrogenase, quinone 1): PMID 19474220, 23800876
- Ptgs2 (prostaglandin-endoperoxide synthase 2): PMID 15213229
- Vav3 (vav guanine nucleotide exchange factor 3): PMID 21115475

Repressed targets (4):
- Gata4 (GATA binding protein 4): PMID 22684894
- Il17a (interleukin 17A): PMID 21266768, 21266776
- Il6 (interleukin 6): PMID 19703987, 21930594
- Nkx2-5 (NK2 homeobox 5): PMID 22684894

Targets, direction not stated (9):
- Abcc4 (ATP-binding cassette, sub-family C member 4): PMID 20395535
- Apaf1 (apoptotic peptidase activating factor 1): PMID 18524851
- Cyp1a2 (cytochrome P450, family 1, subfamily a, polypeptide 2): PMID 22442665
- Cyp1b1 (cytochrome P450, family 1, subfamily b, polypeptide 1): PMID 19470599, 22442665
- E2f2 (E2F transcription factor 2): PMID 20573986
- Lhb (luteinizing hormone beta): PMID 24145128
- Serpinb2 (serine (or cysteine) peptidase inhibitor, clade B, member 2): PMID 19822660
- Sim1 (single-minded family bHLH transcription factor 1): PMID 14660629
- Smoc2 (SPARC related modular calcium binding 2): PMID 19146932
